L-arginine degradation via AST pathway in Yersinia pseudotuberculosis serotype O:1b (strain IP 31758)

Class: Amino-acid degradation

Sub-pathway: L-glutamate and succinate from L-arginine
Step 2 of 5: N-succinylarginine dihydrolase, gene astB (YpsIP31758_2118), UniProt A7FIL3, EC 3.5.3.23
  N(2)-succinyl-L-arginine + 2 H2O + 2 H(+) = N(2)-succinyl-L-ornithine + 2 NH4(+) + CO2 [RHEA:19533]
  Evidence for the pathway: by sequence model
Step 3 of 5: Succinylornithine transaminase, gene astC (YpsIP31758_2121), UniProt A7FIL6, EC 2.6.1.81
  N(2)-succinyl-L-ornithine + 2-oxoglutarate = N-succinyl-L-glutamate 5-semialdehyde + L-glutamate [RHEA:16953]
  Cofactors: pyridoxal 5'-phosphate
  Function: Catalyzes the transamination of N(2)-succinylornithine and alpha-ketoglutarate into N(2)-succinylglutamate semialdehyde and glutamate. Can also act as an acetylornithine aminotransferase.
  Evidence for the pathway: by sequence model
Step 5 of 5: Succinylglutamate desuccinylase, gene astE (YpsIP31758_2117), UniProt A7FIL2, EC 3.5.1.96
  N-succinyl-L-glutamate + H2O = L-glutamate + succinate [RHEA:15169]
  Cofactors: Zn(2+)
  Evidence for the pathway: by sequence model
